Formylanthranilate (cpd03364) in ModelSEED biochemistry

formula C8H6NO3, charge -1, mass 164.0; SMILES O=CNc1ccccc1C(=O)[O-]; InChIKey LLLPDUXGHXIXIW-UHFFFAOYSA-M

Synonyms: 2-(Formylamino)-benzoic acid; 2-(formylamino)benzoate; 2-formamidobenzoate; N-formylanthranilate; N-Formylanthranilate; N-formylanthranilate anion

KEGG C05653; MetaCyc N-FORMYLANTHRANILATE; ChEBI 18410; BiGG nformanth

Formed in:
- H2O + N-Formylkynurenine => L-Alanine + H+ + Formylanthranilate (rxn02767, EC 3.7.1.3)
- O2 + Quinoline-3,4-diol => H+ + CO + Formylanthranilate (rxn03364, EC 1.13.11.47)
- O2 + 3-Hydroxy-1H-quinolin-4-one <=> CO + Formylanthranilate (rxn03985)
Consumed in:
- H2O + Formylanthranilate => Formate + H+ + Anthranilate (rxn00729, EC 3.5.1.9)